Automatic matches of the figure's words to Homo sapiens gene names (unchecked): GFPT1, GFPT2, GNPNAT1, PGM3, UAP1, OGT, OGA
Automatic matches of the figure's words to Mus musculus gene names (unchecked): Gfpt1, Gfpt2, Gnpnat1, Pgm3, Uap1, Ogt, Oga

Caption: The HBP pathway and Protein O-GlcNAcylation. GFPT1/2, GNPNAT1, PGM3, UAP1 in the HBP pathway generates UDP-GlcNAc. OGT can then O-GlcNAcylate protein substrates with UDP-GlcNAc as donor. O-GlcNAcylation has pleiotropic effects on substrates and can be removed by OGA
Paper: O-GlcNAcylation links oncogenic signals and cancer epigenetics. Lidong Sun, et al. Discov Oncol. 2021 Dec;12:54. PMC8777512, F1
Pathway figure: O-GlcNAcylation links oncogenic signals and cancer epigenetics
